FAD diphosphatase (Nudix hydrolase 23, chloroplastic, NUDT23, UniProt P93740)

Organism: Arabidopsis thaliana
Cofactors: Magnesium, Manganese
EC: 3.6.1.-; 3.6.1.13; 3.6.1.18

Reactions catalysed:
FAD + Water => Adenosine monophosphate + Flavin Mononucleotide

Function:
Mediates the hydrolysis of some nucleoside diphosphate derivatives. Can use FAD and ADP-ribose as substrates.